EC 2.3.2.5: glutaminyl-peptide cyclotransferase (BRENDA) (part 7 of 10)
Reaction: L-glutaminyl-peptide = 5-Oxoprolyl-peptide + NH3

kcat/KM:
- 0.000019 mM-1 s-1 for EFRH-NH2 (at pH 6.5); Mus musculus [Seifert 2009]
- 0.000037 mM-1 s-1 for EFRH-NH2 (at pH 6.5); Homo sapiens [Seifert 2009]
- 0.000073 mM-1 s-1 for EFRHHDSGYE-NH2 (at low substrate concentrations); Homo sapiens [Seifert 2009]
- 0.00009 mM-1 s-1 for EFRHHDSGYE-NH2; Homo sapiens [Seifert 2009]
- 0.00017 mM-1 s-1 for EFRH-NH2 (at pH 6.5); Solanum tuberosum [Seifert 2009]
- 0.00074 mM-1 s-1 for EFRH-NH2 (at pH 6.5); Carica papaya [Seifert 2009]
- 0.0008 mM-1 s-1 for QAAF (in 0.1 M MES, pH 6.0, temperature not specified in the publication); Zymomonas mobilis [Carrillo 2010]
- 0.0013 mM-1 s-1 for QARA (in 0.1 M MES, pH 6.0, temperature not specified in the publication); Zymomonas mobilis [Carrillo 2010]
- 0.0021 mM-1 s-1 for QGGG (in 0.1 M MES, pH 6.0, temperature not specified in the publication); Zymomonas mobilis [Carrillo 2010]
- 0.0026 mM-1 s-1 for QRAA (in 0.1 M MES, pH 6.0, temperature not specified in the publication); Zymomonas mobilis [Carrillo 2010]
- 0.0031 mM-1 s-1 for QAFA (in 0.1 M MES, pH 6.0, temperature not specified in the publication); Zymomonas mobilis [Carrillo 2010]
- 0.0049 mM-1 s-1 for L-Gln-L-Glu (in 0.1 M MES, pH 6.0, temperature not specified in the publication); Zymomonas mobilis [Carrillo 2010]
- 0.0067 mM-1 s-1 for QEAA (in 0.1 M MES, pH 6.0, temperature not specified in the publication); Zymomonas mobilis [Carrillo 2010]
- 0.013 mM-1 s-1 for L-Gln-L-Gln (in 0.1 M MES, pH 6.0, temperature not specified in the publication); Zymomonas mobilis [Carrillo 2010]
- 0.02 mM-1 s-1 for QAEA (in 0.1 M MES, pH 6.0, temperature not specified in the publication); Zymomonas mobilis [Carrillo 2010]
- 0.034 mM-1 s-1 for QAAE (in 0.1 M MES, pH 6.0, temperature not specified in the publication); Zymomonas mobilis [Carrillo 2010]
- 0.057 mM-1 s-1 for L-gamma-glutamylneopentylamine (pH and temperature not specified in the publication); Oryctolagus cuniculus [Bowser 2013]
- 0.058 mM-1 s-1 for 2-amino-5-(butan-2-ylamino)-5-oxopentanoic acid (pH and temperature not specified in the publication); Oryctolagus cuniculus [Bowser 2013]
- 0.066 mM-1 s-1 for 2-amino-5-[(2S)-butan-2-ylamino]-5-oxopentanoic acid (pH and temperature not specified in the publication); Oryctolagus cuniculus [Bowser 2013]
- 0.071 mM-1 s-1 for L-gamma-glutamylglycine (pH and temperature not specified in the publication); Oryctolagus cuniculus [Bowser 2013]
- 0.097 mM-1 s-1 for 2-amino-5-oxo-5-(propan-2-ylamino)pentanoic acid (pH and temperature not specified in the publication); Oryctolagus cuniculus [Bowser 2013]
- 0.11 mM-1 s-1 for L-gamma-glutamyl-ethylamine (pH and temperature not specified in the publication); Oryctolagus cuniculus [Bowser 2013]
- 0.19 mM-1 s-1 for 2-amino-5-(cyclohexylamino)-5-oxopentanoic acid (pH and temperature not specified in the publication); Oryctolagus cuniculus [Bowser 2013]
- 0.19 mM-1 s-1 for L-gamma-glutamyl-beta-alanine (pH and temperature not specified in the publication); Oryctolagus cuniculus [Bowser 2013]
- 0.21 mM-1 s-1 for 2-amino-5-(cyclopropylamino)-5-oxopentanoic acid (pH and temperature not specified in the publication); Oryctolagus cuniculus [Bowser 2013]
- 0.21 mM-1 s-1 for L-gamma-glutamyl-(+)-3-aminoisobutyric acid (pH and temperature not specified in the publication); Oryctolagus cuniculus [Bowser 2013]
- 0.24 mM-1 s-1 for QFAA (in 0.1 M MES, pH 6.0, temperature not specified in the publication); Zymomonas mobilis [Carrillo 2010]
- 0.35 mM-1 s-1 for L-gamma-glutamylaniline (pH and temperature not specified in the publication); Oryctolagus cuniculus [Bowser 2013]
- 0.38 mM-1 s-1 for 2-amino-5-oxo-5-[(2-phenylethyl)amino]pentanoic acid (pH and temperature not specified in the publication); Oryctolagus cuniculus [Bowser 2013]
- 0.39 mM-1 s-1 for L-gamma-glutamyl-(+)-3-aminobutyric acid (pH and temperature not specified in the publication); Oryctolagus cuniculus [Bowser 2013]
- 0.51 mM-1 s-1 for 2-amino-5-[(2-methylbutyl)amino]-5-oxopentanoic acid (pH and temperature not specified in the publication); Oryctolagus cuniculus [Bowser 2013]
- 0.55 mM-1 s-1 for 2-amino-5-[[(2S)-2-methylbutyl]amino]-5-oxopentanoic acid (pH and temperature not specified in the publication); Oryctolagus cuniculus [Bowser 2013]
- 0.6 mM-1 s-1 for O-(n-butylcarbamyl)-L-serine (pH and temperature not specified in the publication); Oryctolagus cuniculus [Bowser 2013]
- 0.71 mM-1 s-1 for L-gamma-glutamylbenzylamine (pH and temperature not specified in the publication); Oryctolagus cuniculus [Bowser 2013]
- 0.72 mM-1 s-1 for L-gamma-glutamyl-n-propylamine (pH and temperature not specified in the publication); Oryctolagus cuniculus [Bowser 2013]
- 0.78 mM-1 s-1 for Nepsilon-(L-gamma-glutamyl)-L-lysine (pH and temperature not specified in the publication); Oryctolagus cuniculus [Bowser 2013]
- 0.83 mM-1 s-1 for L-gamma-glutamyl-n-butylamine (pH and temperature not specified in the publication); Oryctolagus cuniculus [Bowser 2013]
- 0.9 mM-1 s-1 for L-gamma-glutamylcyclopentylamine (pH and temperature not specified in the publication); Oryctolagus cuniculus [Bowser 2013]
- 0.92 mM-1 s-1 for Nepsilon-(L-gamma-glutamyl)-D-lysine (pH and temperature not specified in the publication); Oryctolagus cuniculus [Bowser 2013]
- 1.45 mM-1 s-1 for L-gamma-glutamylneohexylamine (pH and temperature not specified in the publication); Oryctolagus cuniculus [Bowser 2013]
- 1.46 mM-1 s-1 for L-Gln-7-amido-4-methylcoumarin (in 0.1 M MES, pH 6.0, temperature not specified in the publication); Zymomonas mobilis [Carrillo 2010]
- 1.5 mM-1 s-1 for S-(cyclohexylamine)-L-cysteine (pH and temperature not specified in the publication); Oryctolagus cuniculus [Bowser 2013]
- 100 mM-1 s-1 for QFRH-NH2 (at pH 6.5); Homo sapiens [Seifert 2009]
- 103 mM-1 s-1 for L-glutaminyl-7-amido-4-methylcoumarin (protein version: shortened N-terminus, I73N/C369A, His-tagged, pH 8.0, 30°C, similar value with other protein versions); Homo sapiens [Stephan 2009]
- 104 mM-1 s-1 for QEDL (protein expressed in Pichia pastoris, pH 8.0, 30°C); Mus musculus [Stephan 2009]
- 111 mM-1 s-1 for Gln-Gly-Pro (protein expressed in Pichia pastoris, pH 8.0, 30°C); Mus musculus [Stephan 2009]
- 117 mM-1 s-1 for Gln-Phe-Ala (protein version: shortened N-terminus, I73N/C369A, His-tagged, pH 8.0, 30°C, similar value with other protein versions); Homo sapiens [Stephan 2009]
- 12.6 mM-1 s-1 for L-Gln-2-naphthylamide (wild type enzyme, at pH 7.0 at 25°C); Xanthomonas campestris [Huang 2010]
- 1215 mM-1 s-1 for QARA (in 0.1 M MES, pH 7.5, temperature not specified in the publication); Myxococcus xanthus [Carrillo 2010]
- 123 mM-1 s-1 for QEYF (protein version: shortened N-terminus, I73N/C369A, His-tagged, pH 8.0, 30°C, similar value with other protein versions); Homo sapiens [Stephan 2009]
- 13 mM-1 s-1 for L-Gln-amide (in 0.1 M MES, pH 7.5, temperature not specified in the publication); Myxococcus xanthus [Carrillo 2010]
- 13.9 mM-1 s-1 for DIM-10 protein (isoform isoDromeQC mutant C136A/C158A, at 30°C in 50 mM Tris (pH 8.0)); Drosophila melanogaster [Koch 2012a]
- 135 mM-1 s-1 for QFRH-NH2 (at pH 6.5); Mus musculus [Seifert 2009]
- 142 mM-1 s-1 for L-Gln-7-amido-4-methylcoumarin (in 0.1 M MES, pH 7.5, temperature not specified in the publication); Myxococcus xanthus [Carrillo 2010]
- 145 mM-1 s-1 for QFRH-NH2 (at pH 6.5); Carica papaya [Seifert 2009]
- 15.7 mM-1 s-1 for L-Gln-tert-butyl ester (in 0.1 M MES, pH 6.0, temperature not specified in the publication); Zymomonas mobilis [Carrillo 2010]
- 15.9 mM-1 s-1 for 39SrpL21 protein (isoform isoDromeQC mutant C136A/C158A, at 30°C in 50 mM Tris (pH 8.0)); Drosophila melanogaster [Koch 2012a]
- 16 mM-1 s-1 for Gln-Glu (protein expressed in Pichia pastoris, pH 8.0, 30°C); Mus musculus [Stephan 2009]
- 166.1 mM-1 s-1 for L-Gln-2-naphthylamide (mutant enzyme E45Q, at pH 7.0 at 25°C); Xanthomonas campestris [Huang 2010]
- 17.5 mM-1 s-1 for DIM-10 protein (isoform isoDromeQC, at 30°C in 50 mM Tris (pH 8.0)); Drosophila melanogaster [Koch 2012a]
- 18 mM-1 s-1 for QEAA (in 0.1 M MES, pH 7.5, temperature not specified in the publication); Myxococcus xanthus [Carrillo 2010]
- 2.6 mM-1 s-1 for S-(n-propylcarbamyl)-L-cysteine (pH and temperature not specified in the publication); Oryctolagus cuniculus [Bowser 2013]
- 2.8 mM-1 s-1 for S-(n-butylcarbamyl)-L-cysteine (pH and temperature not specified in the publication); Oryctolagus cuniculus [Bowser 2013]
- 20.1 mM-1 s-1 for NPLP4 protein (isoform isoDromeQC mutant C136A/C158A, at 30°C in 50 mM Tris (pH 8.0)); Drosophila melanogaster [Koch 2012a]
- 20.2 mM-1 s-1 for 39SrpL21 protein (isoform DromeQC mutant C113A/C136A, at 30°C in 50 mM Tris (pH 8.0)); Drosophila melanogaster [Koch 2012a]
- 20.9 mM-1 s-1 for 39SrpL21 protein (isoform isoDromeQC mutant C136A/C158A, at 30°C in 50 mM MOPS (pH 7.0)); Drosophila melanogaster [Koch 2012a]
- 20.9 mM-1 s-1 for NPLP4 protein (isoform DromeQC, at 30°C in 50 mM Tris (pH 8.0)); Drosophila melanogaster [Koch 2012a]
- 207 mM-1 s-1 for Gln-Tyr-Ala (protein version: shortened N-terminus, I73N/C369A, His-tagged, pH 8.0, 30°C, similar value with other protein versions); Homo sapiens [Stephan 2009]
- 21.1 mM-1 s-1 for 39SrpL21 protein (isoform isoDromeQC, at 30°C in 50 mM Tris (pH 8.0)); Drosophila melanogaster [Koch 2012a]
- 21.2 mM-1 s-1 for L-Gln-amide (in 0.1 M MES, pH 6.0, temperature not specified in the publication); Zymomonas mobilis [Carrillo 2010]
- 21.5 mM-1 s-1 for NPLP4 protein (isoform isoDromeQC, at 30°C in 50 mM Tris (pH 8.0)); Drosophila melanogaster [Koch 2012a]
- 21.9 mM-1 s-1 for 39SrpL21 protein (isoform isoDromeQC, at 30°C in 50 mM MOPS (pH 7.0)); Drosophila melanogaster [Koch 2012a]
- 219 mM-1 s-1 for QAAF (in 0.1 M MES, pH 7.5, temperature not specified in the publication); Myxococcus xanthus [Carrillo 2010]
- 22 mM-1 s-1 for MCCB protein (isoform DromeQC, at 30°C in 50 mM Tris (pH 8.0)); Drosophila melanogaster [Koch 2012a]
- 22.8 mM-1 s-1 for MCCB protein (isoform DromeQC mutant C113A/C136A, at 30°C in 50 mM Tris (pH 8.0)); Drosophila melanogaster [Koch 2012a]
- 229 mM-1 s-1 for L-glutaminyl-beta-naphthylamide (protein version: shortened N-terminus, I73N/C369A, His-tagged, pH 8.0, 30°C, similar value with other protein versions); Homo sapiens [Stephan 2009]
- 23.8 mM-1 s-1 for NPLP4 protein (isoform DromeQC mutant C113A/C136A, at 30°C in 50 mM Tris (pH 8.0)); Drosophila melanogaster [Koch 2012a]
- 25 mM-1 s-1 for MCCB protein (isoform isoDromeQC mutant C136A/C158A, at 30°C in 50 mM MOPS (pH 7.0)); Drosophila melanogaster [Koch 2012a]
- 25.5 mM-1 s-1 for MCCB protein (isoform isoDromeQC, at 30°C in 50 mM MOPS (pH 7.0)); Drosophila melanogaster [Koch 2012a]
- 25.9 mM-1 s-1 for DIM-10 protein (isoform isoDromeQC, at 30°C in 50 mM MOPS (pH 7.0)); Drosophila melanogaster [Koch 2012a]
- 26.1 mM-1 s-1 for MCCB protein (isoform DromeQC, at 30°C in 50 mM MOPS (pH 7.0)); Drosophila melanogaster [Koch 2012a]
- 26.2 mM-1 s-1 for ALDH2 protein (isoform isoDromeQC mutant C136A/C158A, at 30°C in 50 mM Tris (pH 8.0)); Drosophila melanogaster [Koch 2012a]
- 26.2 mM-1 s-1 for rho-7 protein (isoform DromeQC mutant C113A/C136A, at 30°C in 50 mM Tris (pH 8.0)); Drosophila melanogaster [Koch 2012a]
- 27.6 mM-1 s-1 for 39SrpL21 protein (isoform DromeQC, at 30°C in 50 mM Tris (pH 8.0)); Drosophila melanogaster [Koch 2012a]
- 28 mM-1 s-1 for Gln-Gly (protein expressed in Pichia pastoris, pH 8.0, 30°C); Mus musculus [Stephan 2009]
- 28.9 mM-1 s-1 for MCCB protein (isoform DromeQC mutant C113A/C136A, at 30°C in 50 mM MOPS (pH 7.0)); Drosophila melanogaster [Koch 2012a]
- 30.2 mM-1 s-1 for rho-7 protein (isoform DromeQC, at 30°C in 50 mM Tris (pH 8.0)); Drosophila melanogaster [Koch 2012a]
- 31 mM-1 s-1 for QFAA (in 0.1 M MES, pH 7.5, temperature not specified in the publication); Myxococcus xanthus [Carrillo 2010]
- 31.2 mM-1 s-1 for DIM-10 protein (isoform DromeQC, at 30°C in 50 mM Tris (pH 8.0)); Drosophila melanogaster [Koch 2012a]
- 31.2 mM-1 s-1 for DIM-10 protein (isoform isoDromeQC mutant C136A/C158A, at 30°C in 50 mM MOPS (pH 7.0)); Drosophila melanogaster [Koch 2012a]
- 311 mM-1 s-1 for L-glutaminyl-7-amido-4-methylcoumarin (protein expressed in Pichia pastoris, pH 8.0, 30°C); Mus musculus [Stephan 2009]
- 32 mM-1 s-1 for ALDH2 protein (isoform isoDromeQC, at 30°C in 50 mM MOPS (pH 7.0)); Drosophila melanogaster [Koch 2012a]
- 32.3 mM-1 s-1 for MCCB protein (isoform isoDromeQC mutant C136A/C158A, at 30°C in 50 mM Tris (pH 8.0)); Drosophila melanogaster [Koch 2012a]
- 33.2 mM-1 s-1 for MCCB protein (isoform isoDromeQC, at 30°C in 50 mM Tris (pH 8.0)); Drosophila melanogaster [Koch 2012a]
- 33.9 mM-1 s-1 for ALDH2 protein (isoform isoDromeQC, at 30°C in 50 mM Tris (pH 8.0)); Drosophila melanogaster [Koch 2012a]
- 35 mM-1 s-1 for Acp33A protein (isoform DromeQC mutant C113A/C136A, at 30°C in 50 mM Tris (pH 8.0)); Drosophila melanogaster [Koch 2012a]
- 35 mM-1 s-1 for L-Gln-2-naphthylamide (in 0.1 M MES, pH 7.5, temperature not specified in the publication); Myxococcus xanthus [Carrillo 2010]
- 36 mM-1 s-1 for Acp33A protein (isoform isoDromeQC, at 30°C in 50 mM Tris (pH 8.0)); Drosophila melanogaster [Koch 2012a]
- 36 mM-1 s-1 for QAAE (in 0.1 M MES, pH 7.5, temperature not specified in the publication); Myxococcus xanthus [Carrillo 2010]
- 36.9 mM-1 s-1 for Acp33A protein (isoform DromeQC, at 30°C in 50 mM Tris (pH 8.0)); Drosophila melanogaster [Koch 2012a]
- 38 mM-1 s-1 for Acp33A protein (isoform isoDromeQC mutant C136A/C158A, at 30°C in 50 mM Tris (pH 8.0)); Drosophila melanogaster [Koch 2012a]
- 38 mM-1 s-1 for Gln-Gly-Pro (protein version: shortened N-terminus, I73N/C369A, His-tagged, pH 8.0, 30°C, similar value with other protein versions); Homo sapiens [Stephan 2009]
- 394 mM-1 s-1 for Gln-Tyr-Ala (protein expressed in Pichia pastoris, pH 8.0, 30°C); Mus musculus [Stephan 2009]
- 4.2 mM-1 s-1 for NPLP4 protein (isoform isoDromeQC, at 30°C in 50 mM MOPS (pH 7.0)); Drosophila melanogaster [Koch 2012a]
- 4.6 mM-1 s-1 for NPLP4 protein (isoform isoDromeQC mutant C136A/C158A, at 30°C in 50 mM MOPS (pH 7.0)); Drosophila melanogaster [Koch 2012a]
- 4.8 mM-1 s-1 for L-Gln-L-Gln (in 0.1 M MES, pH 7.5, temperature not specified in the publication); Myxococcus xanthus [Carrillo 2010]
- 40.9 mM-1 s-1 for ALDH2 protein (isoform isoDromeQC mutant C136A/C158A, at 30°C in 50 mM MOPS (pH 7.0)); Drosophila melanogaster [Koch 2012a]
- 40.9 mM-1 s-1 for rho-7 protein (isoform isoDromeQC mutant C136A/C158A, at 30°C in 50 mM Tris (pH 8.0)); Drosophila melanogaster [Koch 2012a]
- 403 mM-1 s-1 for Gln-Phe-Ala (protein expressed in Pichia pastoris, pH 8.0, 30°C); Mus musculus [Stephan 2009]
- 41 mM-1 s-1 for QAFA (in 0.1 M MES, pH 7.5, temperature not specified in the publication); Myxococcus xanthus [Carrillo 2010]
- 412 mM-1 s-1 for QAAR (in 0.1 M MES, pH 7.5, temperature not specified in the publication); Myxococcus xanthus [Carrillo 2010]
- 413 mM-1 s-1 for QEYF (protein expressed in Pichia pastoris, pH 8.0, 30°C); Mus musculus [Stephan 2009]
- 43.3 mM-1 s-1 for DIM-10 protein (isoform DromeQC, at 30°C in 50 mM MOPS (pH 7.0)); Drosophila melanogaster [Koch 2012a]
- 43.4 mM-1 s-1 for rho-7 protein (isoform isoDromeQC, at 30°C in 50 mM Tris (pH 8.0)); Drosophila melanogaster [Koch 2012a]
- 45.3 mM-1 s-1 for 39SrpL21 protein (isoform DromeQC, at 30°C in 50 mM MOPS (pH 7.0)); Drosophila melanogaster [Koch 2012a]
- 49.9 mM-1 s-1 for 39SrpL21 protein (isoform DromeQC mutant C113A/C136A, at 30°C in 50 mM MOPS (pH 7.0)); Drosophila melanogaster [Koch 2012a]
- 5.4 mM-1 s-1 for L-Gln-L-Glu (in 0.1 M MES, pH 7.5, temperature not specified in the publication); Myxococcus xanthus [Carrillo 2010]
- 50.2 mM-1 s-1 for rho-7 protein (isoform isoDromeQC mutant C136A/C158A, at 30°C in 50 mM MOPS (pH 7.0)); Drosophila melanogaster [Koch 2012a]
- 50.7 mM-1 s-1 for DIM-10 protein (isoform DromeQC mutant C113A/C136A, at 30°C in 50 mM MOPS (pH 7.0)); Drosophila melanogaster [Koch 2012a]
- 53.3 mM-1 s-1 for rho-7 protein (isoform DromeQC, at 30°C in 50 mM MOPS (pH 7.0)); Drosophila melanogaster [Koch 2012a]
- 54 mM-1 s-1 for Gln-Gln (protein version: shortened N-terminus, I73N/C369A, His-tagged, pH 8.0, 30°C, similar value with other protein versions); Homo sapiens [Stephan 2009]
- 55 mM-1 s-1 for QAEA (in 0.1 M MES, pH 7.5, temperature not specified in the publication); Myxococcus xanthus [Carrillo 2010]
- 55 mM-1 s-1 for QEDL (protein version: shortened N-terminus, I73N/C369A, His-tagged, pH 8.0, 30°C, similar value with other protein versions); Homo sapiens [Stephan 2009]
- 55 mM-1 s-1 for rho-7 protein (isoform isoDromeQC, at 30°C in 50 mM MOPS (pH 7.0)); Drosophila melanogaster [Koch 2012a]
- 554 mM-1 s-1 for L-glutaminyl-beta-naphthylamide (protein expressed in Pichia pastoris, pH 8.0, 30°C); Mus musculus [Stephan 2009]
- 59.3 mM-1 s-1 for DIM-10 protein (isoform DromeQC mutant C113A/C136A, at 30°C in 50 mM Tris (pH 8.0)); Drosophila melanogaster [Koch 2012a]
- 6 mM-1 s-1 for NPLP4 protein (isoform DromeQC mutant C113A/C136A, at 30°C in 50 mM MOPS (pH 7.0)); Drosophila melanogaster [Koch 2012a]
- 6.64 mM-1 s-1 for L-Gln-2-naphthylamide (in 0.1 M MES, pH 6.0, temperature not specified in the publication); Zymomonas mobilis [Carrillo 2010]
- 63.6 mM-1 s-1 for L-Gln-tert-butyl ester (in 0.1 M MES, pH 7.5, temperature not specified in the publication); Myxococcus xanthus [Carrillo 2010]
- 69 mM-1 s-1 for ALDH2 protein (isoform DromeQC, at 30°C in 50 mM MOPS (pH 7.0)); Drosophila melanogaster [Koch 2012a]
- 7.4 mM-1 s-1 for NPLP4 protein (isoform DromeQC, at 30°C in 50 mM MOPS (pH 7.0)); Drosophila melanogaster [Koch 2012a]
- 7.8 mM-1 s-1 for ALDH2 protein (isoform DromeQC mutant C113A/C136A, at 30°C in 50 mM Tris (pH 8.0)); Drosophila melanogaster [Koch 2012a]
- 73.1 mM-1 s-1 for ALDH2 protein (isoform DromeQC mutant C113A/C136A, at 30°C in 50 mM MOPS (pH 7.0)); Drosophila melanogaster [Koch 2012a]
- 76 mM-1 s-1 for QRAA (in 0.1 M MES, pH 7.5, temperature not specified in the publication); Myxococcus xanthus [Carrillo 2010]
- 8.3 mM-1 s-1 for ALDH2 protein (isoform DromeQC, at 30°C in 50 mM Tris (pH 8.0)); Drosophila melanogaster [Koch 2012a]
- 8.5 mM-1 s-1 for L-Gln-Gly (in 0.1 M MES, pH 6.0, temperature not specified in the publication); Zymomonas mobilis [Carrillo 2010]
- 88 mM-1 s-1 for rho-7 protein (isoform DromeQC mutant C113A/C136A, at 30°C in 50 mM MOPS (pH 7.0)); Drosophila melanogaster [Koch 2012a]
- 9 mM-1 s-1 for Gln-Glu (protein version: shortened N-terminus, I73N/C369A, His-tagged, pH 8.0, 30°C, similar value with other protein versions); Homo sapiens [Stephan 2009]
- 9 mM-1 s-1 for Gln-Gly (protein version: shortened N-terminus, I73N/C369A, His-tagged, pH 8.0, 30°C, similar value with other protein versions); Homo sapiens [Stephan 2009]
- 9 mM-1 s-1 for QGGG (in 0.1 M MES, pH 7.5, temperature not specified in the publication); Myxococcus xanthus [Carrillo 2010]
- 95 mM-1 s-1 for Gln-Gln (protein expressed in Pichia pastoris, pH 8.0, 30°C); Mus musculus [Stephan 2009]
- 98.9 mM-1 s-1 for QFRH-NH2 (at pH 6.5); Solanum tuberosum [Seifert 2009]

Specific activity:
- 11.2 µmol/min/mg (pH 8.0, 30°C, recombinant enzyme); Mus musculus [Schilling 2005]
- 18.7 µmol/min/mg; Homo sapiens [Schilling 2002]

Function:
- active site structure of gQC, residue W231 in gQC has adopted an outward positioning of the indole ring and is involved in hydrogen bonding with one of the neighboring amino acid P256. Substrate binding and structural analysis, detailed overview. In both QC isozymes, three acidic residues (E201, D248, and D305 in sQC, and E225, D269 and D326 in gQC) are pointed to each other and are likely to form hydrogen bonds between them. These residues play a major role in the catalysis. Catalytic reaction mechanism; Homo sapiens [Vijayan 2019]
- enzyme expression analysis in Porphyromonas gingivalis on patients with chronic periodontitis (CP) and rheumatoid arthritis (RA), overview; Porphyromonas gingivalis [Bender 2019]
- two active site conformations are reported for sQC (Conf-A and Conf-B) and these are mainly associated with the orientation of W207. In Conf-A (open), the orientation of the indole ring of W207 is towards the surface of the molecule and in Conf-B (closed), the orientation is towards the Zn2+ ion. Substrate binding and structural analysis, detailed overview. In both QC isozymes, three acidic residues (E201, D248, and D305 in sQC, and E225, D269 and D326 in gQC) are pointed to each other and are likely to form hydrogen bonds between them. These residues play a major role in the catalysis. Residues C139 and C164 are not involved in catalysis. Catalytic reaction mechanism; Homo sapiens [Vijayan 2019]
- evolution (glutaminyl cyclase (QC) and isoglutaminyl cyclase (isoQC) belong to the family of the metalloenzymes); Homo sapiens [Xu 2019]
- evolution (glutaminyl cyclase (QC, glutaminyl-peptide cyclotransferase (QPCT)) and its isoenzyme isoQC (QPCTL) belong to a family of enzymes which catalyze the formation of pyroglutamate (pGlu, pE) at N-terminus of proteins by converting glutamate/glutamine to pGlu residue); Homo sapiens [Wu 2019]
- evolution (glutaminyl cyclases (QCs) belong to the class of acyl transferases. Different types of QCs are identified in bacteria, plants and animals, including mammalian tissues); Homo sapiens [Hielscher-Michael 2016]
- malfunction (glutaminyl cyclase inhibitors alter the CD47 protein by inhibiting QPCTL function and the resulting block in pGlu-modified CD47 is nearly complete. The expansion, differentiation, cytokine production and killing capacity of human T cells is compatible with small molecule inhibition of QPCTL. But QPCTL deficiency and QPCTL inhibition enhance tumor cell control by tumor-specific antibodies); Homo sapiens [Logtenberg 2019]
- malfunction (knockdown of enzyme-transcript results in lower enzymatic activity, and small, unviable egg masses); Ixodes scapularis, Amblyomma maculatum [Adamson 2013]
- malfunction (knockout of isoQC dramatically reduces the binding of SIRPalpha to cell surface); Homo sapiens [Wu 2019]
- malfunction (loss of the pE-modification and N-terminal charge leads to accelerated aggregation of Abeta3(pE) compared with unmodified Abeta); Homo sapiens [Xu 2019]
- metabolism (evidence for an involvement of glutaminyl cyclase (QC) in Alzheimer's disease pathogenesis via QC-catalyzed pE-Abeta formation); Mus musculus [Hartlage-Ruebsamen 2018]
- metabolism (the activity of myeloid cells such as macrophages and neutrophils is likewise regulated by a balance between stimulatory and inhibitory signals. In particular, cell surface expression of the CD47 protein creates a 'don't eat me' signal on tumor cells by binding to SIRPalpha expressed on myeloid cells. CD47 is a broadly expressed inhibitory ligand for myeloid cells. The glutaminyl-peptide cyclotransferase-like protein (QPCTL) is a major component of the CD47-SIRPalpha checkpoint. Interference with QPCTL expression leads to a major increase in neutrophil-mediated killing of tumor cells in vivo. Diglutamate formation occurs early in the CD47 protein life cycle and fully depends on QPCTL. Synergy between blockade of CD47 diglutamate formation and tumor opsonization in tumor cell killing by macrophages and neutrophils); Homo sapiens [Logtenberg 2019]
- metabolism (the dipeptidyl-peptidase activity of meprin beta links N-truncation of Abeta with glutaminyl cyclase-catalyzed pGlu-Abeta formation); Homo sapiens [Schlenzig 2018]
- metabolism (transmembrane protein CD47 is highly expressed on many types of cancer cells and can directly bind to the receptor signal regulatory protein alpha (SIRPalpha), which is highly expressed on phagocytic cells. Binding of CD47 to SIRPalpha can protect cancer cells from phagocytosis by phagocytic cells and therefore functions as the major 'don't eat me' signal. Therapeutic blockade of CD47-SIRPalpha axis can efficiently promote the macrophage-mediated phagocytosis and elimination of cancer cells. Glutaminyl cyclase isoenzyme isoQC is a regulator of SIRPalpha-CD47 axis); Homo sapiens [Wu 2019]
- physiological function (amyloid-beta peptide Abeta3-40/42 is the precursor of pGlu-Abeta3-40/42 generated by glutaminyl cyclase (QC). The formation of amyloid-beta (Abeta) peptides is causally involved in the development of Alzheimer's disease (AD)); Homo sapiens [Schlenzig 2018]
- physiological function (diglutamic acid (5-oxo-L-proline, pGlu, Z) formation at the N-terminus of proteins and peptides, a modification observed in both plant and animal kingdoms, requires the action of the enzyme glutaminyl cyclase (QC), which acts on amino terminus glutamine residues. The post-translational modification of N-terminal glutamine (Q) to a diglutamyl (Z) residue is observed in the conotoxins produced by marine cone snails. This conversion requires the action of the enzyme glutaminyl cyclase (QC). Mass spectrometric analysis of toxin peptide sequences and classification, overview); Conus miles [Vijayasarathy 2018]
- physiological function (diglutamic acid (5-oxo-L-proline, pGlu, Z) formation at the N-terminus of proteins and peptides, a modification observed in both plant and animal kingdoms, requires the action of the enzyme glutaminyl cyclase (QC), which acts on amino terminus glutamine residues. The post-translational modification of N-terminal glutamine (Q) to a diglutamyl (Z) residue is observed in the conotoxins produced by marine cone snails. This conversion requires the action of the enzyme glutaminyl cyclase (QC). Mass spectrometric analysis of toxxin peptide sequences and classification, overview); Conus araneosus, Conus frigidus, Conus litteratus, Conus monile, Conus amadis [Vijayasarathy 2018]
- physiological function (glutaminyl cyclase (QC) and isoglutaminyl cyclase (isoQC) catalyze the intramolecular cyclization of N-terminal L-glutamine/glutamate residues of certain proteins into diglutamic acid (pGlu). The amyloid protein and the monocyte chemoattractant protein (MCP-1) also known as CCL2 that promotes a cascade of inflammation-related responses are two representative substrates. The diglutamated Abeta and CCL2 exhibit more severe neurotoxicity than normal Abeta and CCL2. The Abeta1-40/42 peptides start with an L-aspartate at the N-terminus. Under pathological conditions, the Abeta1-40/42 peptides are truncated to expose the glutamate at position 3 or 11 of the Abeta peptides. Then the N-terminal glutamate (E) will be cyclized by QC to form the pyroglutamate (pE) and the products are termed as Abeta3(pE)-40/42 or Abeta11(pE)-40/42. The pE-modification of Abeta confers unique properties, such as proteolytic resistance. pGlu-Abeta peptides exhibit enhanced toxicity compared to the unmodified Abeta peptide and promote the formation of tau tangles. In Alzheimer's disease (AD) patients and animal AD models, the level and activity of QC are significantly increased); Homo sapiens [Xu 2019]
- physiological function (glutaminyl cyclase (QC) and isoglutaminyl cyclase (isoQC) catalyze the intramolecular cyclization of N-terminal L-glutamine/glutamate residues of certain proteins into diglutamic acid (pGlu). The level of CCL2 and h-isoQCmRNA in Alzheimer disease (AD) patients is significantly higher than that of healthy subjects); Homo sapiens [Xu 2019]
- physiological function (glutaminyl cyclase (QC) is one kind of acyltransferases, which catalyzes intramolecular cyclization of N-terminal glutamine residues to diglutamic acid (pGlu) with the concomitant liberation of ammonia. The post-translational formation of pGlu is an important process for the maturation of various bioactive neuropeptides, hormones, cytokines and for their biological activity, because the pGlu is required to protect the N termini from exopeptidase degradation and/or to develop the proper conformation. QC is abundant in mammalian secretory tissue such as secretory glands or brain tissue including hippocampus and cortex. Glutaminyl cyclase (QC) plays an important role in the initiation of the formation of neurotoxic plaques and in the pathogenesis of Alzheimer's disease (AD) due to the ability of human QC (hQC) to convert the N-terminal glutamate of beta-amyloids (Abetas) into respective pGlu-modified Abetas (pE-Abetas)); Homo sapiens [Li 2016]
- physiological function (glutaminyl cyclase activity correlates with levels of Abeta38, Abeta40 and angiogenesis mediators Flt1, Tie2, VEGFD, CAM-1 and ICAM-1 in cerebrospinal fluid of Alzheimers disease patients, core CSF diagnostic biomarkers (Abeta42, tau and p-tau) are not part of the diagnostic workup, detailed overview. Pyroglutamylation of truncated Abeta peptides, which is catalysed by enzyme glutaminyl cyclase (QC), generates pE-Abeta species with enhanced aggregation propensities and resistance to most amino-peptidases and endo-peptidases. pE-Abeta species have been identified as major constituents of Abeta plaques and reduction of pE-Abeta species is associated with improvement of cognitive tasks in animal models of Alzheimer's disease (AD). Some inflammatory or angiogenesis mediators are potential QC substrates); Homo sapiens [Bridel 2017]
- physiological function (glutaminyl cyclase contributes to the formation of focal and diffuse diglutamate-Abeta peptide deposits in hippocampus); Mus musculus, Homo sapiens [Hartlage-Ruebsamen 2011]
- physiological function (glutaminyl cyclase isoenzyme isoQC is an essential regulator of CD47-SIRPalpha axis and required for efficient phagocytic cells-mediated clearance of cancer cells. N-terminal pGlu modification of proteins may protect protein from degradation by proteases or promote protein aggregation); Homo sapiens [Wu 2019]
- physiological function (glutaminyl cyclase synthesized by Porphyromonas gingivalis (PgQC) is a key pathogen in developing periodontitis, potential link of periodontitis with rheumatoid arthritis (RA)); Porphyromonas gingivalis [Bender 2019]
- physiological function (glutaminyl cyclases (QCs) catalyze the intramolecular cyclization of N-terminal L-glutamine residues of peptides and proteins into pyroglutamic acid (5-oxo-prolyl, pGlu, pE) releasing ammonia, as well as the intramolecular cyclization of N-terminal glutamate residues into pyroglutamic acid. Such a type of post-translational modification stabilizes the peptides and proteins, protects them from proteolytic degradation, and can be important for their biological activity); Homo sapiens [Hielscher-Michael 2016]
- physiological function (human glutaminyl cyclase (hQC) is an important enzyme for post-translational modification by converting the N-terminal glutaminyl and glutamyl into diglutamate (pGlu) through cyclization. The two isoforms of hQC, secretory glutaminyl cyclase (sQC) and Golgi resident glutaminyl cyclase (gQC), are involved in various pathological conditions especially in Alzheimer's disease (AD). The sQC is known to mediate the formation of diglutamate containing amyloid beta (pGlu-Abeta) peptides while gQC mediates the maturation of C-C motif chemokine ligand 2 (CCL2)); Homo sapiens [Vijayan 2019]
- physiological function (the enzyme glutaminyl cyclase (QC) acts as glutamyl cyclase to catalyze pE-Abeta formation from N-terminal glutamate. A glutamate residue (E) is exposed at position 3 of Abeta(3-42) and can be converted by the enzymatic activity of glutaminyl cyclase (QC) to pE resulting in the peptide pE-Abeta(3-42). Slow conversion of N-terminal glutamate under slightly acidic pH conditions, as compared with the much faster pE formation from N-terminal glutamine); Mus musculus [Hartlage-Ruebsamen 2018]

References:
[Schilling 2002] Schilling, S.; Hoffmann, T.; Rosche, F.; Manhart, S.; Wasternack, C.; Demuth, H.U. Heterologous expression and characterization of human glutaminyl cyclase: evidence for a disulfide bond with importance for catalytic activity (2002), Biochemistry, 41, 10849-10857.
[Schilling 2005] Schilling, S.; Cynis, H.; von Bohlen, A.; Hoffmann, T.; Wermann, M.; Heiser, U.; Buchholz, M.; Zunkel, K.; Demuth, H.U. Isolation, catalytic properties, and competitive inhibitors of the zinc-dependent murine glutaminyl cyclase (2005), Biochemistry, 44, 13415-13424.
[Seifert 2009] Seifert, F.; Schulz, K.; Koch, B.; Manhart, S.; Demuth, H.U.; Schilling, S. Glutaminyl cyclases display significant catalytic proficiency for glutamyl substrates (2009), Biochemistry, 48, 11831-11833.
[Stephan 2009] Stephan, A.; Wermann, M.; Von Bohlen, A.; Koch, B.; Cynis, H.; Demuth, H.; Schilling, S. Mammalian glutaminyl cyclases and their isoenzymes have identical enzymatic characteristics (2009), FEBS J., 276, 6522-6536.
[Hartlage-Ruebsamen 2011] Hartlage-Ruebsamen, M.; Morawski, M.; Waniek, A.; Jaeger, C.; Zeitschel, U.; Koch, B.; Cynis, H.; Schilling, S.; Schliebs, R.; Demuth, H.U.; Rossner, S. Glutaminyl cyclase contributes to the formation of focal and diffuse pyroglutamate (pGlu)-Abeta deposits in hippocampus via distinct cellular mechanisms (2011), Acta Neuropathol., 121, 705-719.
[Bowser 2013] Bowser, T.E.; Trawick, M.L. Probing the specificity of gamma-glutamylamine cyclotransferase: an enzyme involved in the metabolism of transglutaminase-catalyzed protein crosslinks (2013), Amino Acids, 44, 143-150.
[Koch 2012a] Koch, B.; Kolenko, P.; Buchholz, M.; Ruiz Carrillo, D.; Parthier, C.; Wermann, M.; Rahfeld, J.U.; Reuter, G.; Schilling, S.; Stubbs, M.T.; Demuth, H.U. Crystal structures of glutaminyl cyclases (QCs) from Drosophila melanogaster reveal active site conservation between insect and mammalian QCs (2012), Biochemistry, 51, 7383-7392.
[Carrillo 2010] Carrillo, D.R.; Parthier, C.; Jaenckel, N.; Grandke, J.; Stelter, M.; Schilling, S.; Boehme, M.; Neumann, P.; Wolf, R.; Demuth, H.U.; Stubbs, M.T.; Rahfeld, J.U. Kinetic and structural characterization of bacterial glutaminyl cyclases from Zymomonas mobilis and Myxococcus xanthus (2010), Biol. Chem., 391, 1419-1428.
[Huang 2010] Huang, W.L.; Wang, Y.R.; Ko, T.P.; Chia, C.Y.; Huang, K.F.; Wang, A.H. Crystal structure and functional analysis of the glutaminyl cyclase from Xanthomonas campestris (2010), J. Mol. Biol., 401, 374-388.
[Adamson 2013] Adamson, S.W.; Browning, R.E.; Chao, C.C.; Bateman, R.C.; Ching, W.M.; Karim, S. Molecular characterization of tick salivary gland glutaminyl cyclase (2013), Insect Biochem. Mol. Biol., 43, 781-793.
[Bridel 2017] Bridel, C.; Hoffmann, T.; Meyer, A.; Durieux, S.; Koel-Simmelink, M.A.; Orth, M.; Scheltens, P.; Lues, I.; Teunissen, C.E. Glutaminyl cyclase activity correlates with levels of Abeta peptides and mediators of angiogenesis in cerebrospinal fluid of Alzheimers disease patients (2017), Alzheimers Res. Ther., 9, 38 .
[Bender 2019] Bender, P.; Egger, A.; Westermann, M.; Taudte, N.; Sculean, A.; Potempa, J.; Moeller, B.; Buchholz, M.; Eick, S. Expression of human and Porphyromonas gingivalis glutaminyl cyclases in periodontitis and rheumatoid arthritis-A pilot study (2019), Arch. Oral Biol., 97, 223-230 .
[Li 2016] Li, M.; Dong, Y.; Yu, X.; Zou, Y.; Zheng, Y.; Bu, X.; Quan, J.; He, Z.; Wu, H. Inhibitory effect of flavonoids on human glutaminyl cyclase (2016), Bioorg. Med. Chem., 24, 2280-2286 .
[Wu 2019] Wu, Z.; Weng, L.; Zhang, T.; Tian, H.; Fang, L.; Teng, H.; Zhang, W.; Gao, J.; Hao, Y.; Li, Y.; Zhou, H.; Wang, P. Identification of glutaminyl cyclase isoenzyme isoQC as a regulator of SIRPalpha-CD47 axis (2019), Cell Res., 29, 502-505 .
[Xu 2019] Xu, A.; He, F.; Yu, C.; Qu, Y.; Zhang, Q.; Lv, J.; Zhang, X.; Ran, Y.; Wei, C.; Wu, J. The development of small molecule inhibitors of glutaminyl cyclase and isoglutaminyl cyclase for Alzheimers disease (2019), ChemistrySelect, 4, 10591-10600 .
[Schlenzig 2018] Schlenzig, D.; Cynis, H.; Hartlage-Ruebsamen, M.; Zeitschel, U.; Menge, K.; Fothe, A.; Ramsbeck, D.; Spahn, C.; Wermann, M.; Rossner, S.; Buchholz, M.; Schilling, S.; Demuth, H.U. Dipeptidyl-peptidase activity of meprin beta links N-truncation of Abeta with glutaminyl cyclase-catalyzed pGlu-Abeta formation (2018), J. Alzheimers Dis., 66, 359-375 .
[Vijayasarathy 2018] Vijayasarathy, M.; Basheer, S.M.; Balaram, P. Cone snail glutaminyl cyclase sequences from transcriptomic analysis and mass spectrometric characterization of two pyroglutamyl conotoxins (2018), J. Proteome Res., 17, 2695-2703 .
[Hielscher-Michael 2016] Hielscher-Michael, S.; Griehl, C.; Buchholz, M.; Demuth, H.U.; Arnold, N.; Wessjohann, L.A. Natural products from microalgae with potential against Alzheimers disease sulfolipids are potent glutaminyl cyclase inhibitors (2016), Mar. Drugs, 14, 203 .
[Hartlage-Ruebsamen 2018] Hartlage-Ruebsamen, M.; Bluhm, A.; Piechotta, A.; Linnert, M.; Rahfeld, J.U.; Demuth, H.U.; Lues, I.; Kuhn, P.H.; Lichtenthaler, S.F.; Rossner, S.; Hoefling, C. Immunohistochemical evidence from APP-transgenic mice for glutaminyl cyclase as drug target to diminish pE-Abeta formation (2018), Molecules, 23, 924 .
[Logtenberg 2019] Logtenberg, M.E.W.; Jansen, J.H.M.; Raaben, M.; Toebes, M.; Franke, K.; Brandsma, A.M.; Matlung, H.L.; Fauster, A.; Gomez-Eerland, R.; Bakker, N.A.M.; van der Schot, S.; Marijt, K.A.; Verdoes, M.; Haanen, J.B.A.G.; van den Berg, J.H.; Neefjes, J.; van den Berg, T.K.; Brummelkamp, T.R.; Leusen, J.H.W.; Scheeren, F.A.; Schumacher, T.N. Glutaminyl cyclase is an enzymatic modifier of the CD47-SIRPalpha axis and a target for cancer immunotherapy (2019), Nat. Med., 25, 612-619 .
[Vijayan 2019] Vijayan, D.K.; Zhang, K.Y.J. Human glutaminyl cyclase Structure, function, inhibitors and involvement in Alzheimers disease (2019), Pharmacol. Res., 147, 104342 .